MNXR171298: reaction in the MetaNetX namespace

Reaction: lactobionate + H(+) = lactobiono-1,5-lactone + H2O
Mass and charge balanced.
Compounds:
- lactobionate (MNXM127200; chebi:143069), C12H21O12, charge -1, SMILES O=C([O-])[C@H](O)[C@@H](O)[C@H](O[C@@H]1O[C@H](CO)[C@H](O)[C@H](O)[C@H]1O)[C@H](O)CO
- H(+) (MNXM1; mnx:PROTON), H, charge 1, SMILES [H+]
- lactobiono-1,5-lactone (MNXM746951; chebi:143068), C12H20O11, charge 0, SMILES O=C1O[C@H](CO)[C@@H](O[C@@H]2O[C@H](CO)[C@H](O)[C@H](O)[C@H]2O)[C@H](O)[C@H]1O
- H2O (WATER; mnx:WATER), H2O, charge 0, SMILES [H]O[H]

The same reaction in each source database:
- Rhea 59356: lactobiono-1,5-lactone + H2O = lactobionate + H(+)
